Complex: Oprm1-Rgs4 complex
Organism: Rattus norvegicus
Source: CORUM 5.0

Subunits:
1. Oprm1
2. Rgs4